FBXO46
Organism: Homo sapiens
Identifier: Q6PJ61
Protein name: F-box only protein 46

Regulation collected from pathway and interaction resources:
Binding partners, no direction known: SKP1 [HINT, HuRI, IntAct, Lit-BM-17, SPIKE; PMID 19159283, 20596027, 22632967, 33961781, 23658844, 27705803]

Intercellular roles and location: intracellular